MNXR184243: reaction in the MetaNetX namespace

Reaction: L-PHOSPHATIDATE (MNXM1107832) + CoA (MNXM727276) = ACYL-COA (MNXM491059) + ACYL-SN-GLYCEROL-3P (MNXM491067)
Not balanced or not checked.
Compounds:
- L-PHOSPHATIDATE (MNXM1107832; seedM:cpd27368), C5H5O8P*2, charge -2, SMILES [*]C(=O)OC[C@H](COP(=O)([O-])[O-])OC([*])=O
- CoA (MNXM727276; chebi:57287), C21H32N7O16P3S, charge -4, SMILES CC(C)(COP(=O)([O-])OP(=O)([O-])OC[C@H]1O[C@@H](N2C=NC3=C2N=CN=C3N)[C@H](O)[C@@H]1OP(=O)([O-])[O-])[C@@H](O)C(=O)NCCC(=O)NCCS
- ACYL-COA (MNXM491059; seedM:cpd22234), C22H31N7O17P3S*, charge -4, SMILES [*]C(=O)SCCNC(=O)CCNC(=O)[C@H](O)C(C)(C)COP(=O)([O-])OP(=O)([O-])OC[C@H]1O[C@@H](N2C=NC3=C(N)N=CN=C32)[C@H](O)[C@@H]1OP(=O)([O-])[O-]
- ACYL-SN-GLYCEROL-3P (MNXM491067; seedM:cpd22235), C4H6O7P*, charge -2, SMILES [*]C(=O)OC[C@@H](O)COP(=O)([O-])[O-]

The same reaction in each source database:
- ModelSEED rxn41772: ACYL-COA + ACYL-SN-GLYCEROL-3P = CoA + L-PHOSPHATIDATE
